BioModels MODEL1112100000: Jönsson2005_WUSCHELexpression_ShootApicalMeristem (part 16 of 29)

Publication: PMID 15961462

This is a Systems Biology Markup Language (SBML) file, generated by MathSBML 2.5.13 (4 May 2006) 13-May-2006 20:05:11.205513. SBML is a form of XML, and most XML files will not display properly in an internet browser. To view the contents of an XML file use the "Page Source" or equivalent button on you browser.

2008. Brusselator Conversion of A to B in Cell 237: Brusselator Variable A in Cell 237 [Cell 237] => Brusselator Variable B in Cell 237 [Cell 237]
   rate = A_237 * b
2009. Brusselator Conversion of A to B in Cell 238: Brusselator Variable A in Cell 238 [Cell 238] => Brusselator Variable B in Cell 238 [Cell 238]
   rate = A_238 * b
2010. Brusselator Conversion of A to B in Cell 239: Brusselator Variable A in Cell 239 [Cell 239] => Brusselator Variable B in Cell 239 [Cell 239]
   rate = A_239 * b
2011. Brusselator Conversion of A to B in Cell 240: Brusselator Variable A in Cell 240 [Cell 240] => Brusselator Variable B in Cell 240 [Cell 240]
   rate = A_240 * b
2012. Brusselator Conversion of A to B in Cell 241: Brusselator Variable A in Cell 241 [Cell 241] => Brusselator Variable B in Cell 241 [Cell 241]
   rate = A_241 * b
2013. Brusselator Conversion of A to B in Cell 242: Brusselator Variable A in Cell 242 [Cell 242] => Brusselator Variable B in Cell 242 [Cell 242]
   rate = A_242 * b
2014. Brusselator Conversion of A to B in Cell 243: Brusselator Variable A in Cell 243 [Cell 243] => Brusselator Variable B in Cell 243 [Cell 243]
   rate = A_243 * b
2015. Brusselator Conversion of A to B in Cell 244: Brusselator Variable A in Cell 244 [Cell 244] => Brusselator Variable B in Cell 244 [Cell 244]
   rate = A_244 * b
2016. Brusselator Conversion of A to B in Cell 245: Brusselator Variable A in Cell 245 [Cell 245] => Brusselator Variable B in Cell 245 [Cell 245]
   rate = A_245 * b
2017. Brusselator Conversion of A to B in Cell 246: Brusselator Variable A in Cell 246 [Cell 246] => Brusselator Variable B in Cell 246 [Cell 246]
   rate = A_246 * b
2018. Brusselator Conversion of A to B in Cell 247: Brusselator Variable A in Cell 247 [Cell 247] => Brusselator Variable B in Cell 247 [Cell 247]
   rate = A_247 * b
2019. Brusselator Conversion of A to B in Cell 248: Brusselator Variable A in Cell 248 [Cell 248] => Brusselator Variable B in Cell 248 [Cell 248]
   rate = A_248 * b
2020. Brusselator Conversion of A to B in Cell 249: Brusselator Variable A in Cell 249 [Cell 249] => Brusselator Variable B in Cell 249 [Cell 249]
   rate = A_249 * b
2021. Brusselator Conversion of A to B in Cell 250: Brusselator Variable A in Cell 250 [Cell 250] => Brusselator Variable B in Cell 250 [Cell 250]
   rate = A_250 * b
2022. Brusselator Conversion of A to B in Cell 251: Brusselator Variable A in Cell 251 [Cell 251] => Brusselator Variable B in Cell 251 [Cell 251]
   rate = A_251 * b
2023. Brusselator Conversion of A to B in Cell 252: Brusselator Variable A in Cell 252 [Cell 252] => Brusselator Variable B in Cell 252 [Cell 252]
   rate = A_252 * b
2024. Brusselator Conversion of A to B in Cell 253: Brusselator Variable A in Cell 253 [Cell 253] => Brusselator Variable B in Cell 253 [Cell 253]
   rate = A_253 * b
2025. Diffusion of Y from Cell 1 to Cell 2: Diffusible Wuschel Inhibitor in Cell 1 [Cell 1] => Diffusible Wuschel Inhibitor in Cell 2 [Cell 2]
   rate = Dy * (Y_1 + (-1) * Y_2)
2026. Diffusion of Y from Cell 1 to Cell 3: Diffusible Wuschel Inhibitor in Cell 1 [Cell 1] => Diffusible Wuschel Inhibitor in Cell 3 [Cell 3]
   rate = Dy * (Y_1 + (-1) * Y_3)
2027. Diffusion of Y from Cell 1 to Cell 8: Diffusible Wuschel Inhibitor in Cell 1 [Cell 1] => Diffusible Wuschel Inhibitor in Cell 8 [Cell 8]
   rate = Dy * (Y_1 + (-1) * Y_8)
2028. Diffusion of Y from Cell 2 to Cell 4: Diffusible Wuschel Inhibitor in Cell 2 [Cell 2] => Diffusible Wuschel Inhibitor in Cell 4 [Cell 4]
   rate = Dy * (Y_2 + (-1) * Y_4)
2029. Diffusion of Y from Cell 2 to Cell 5: Diffusible Wuschel Inhibitor in Cell 2 [Cell 2] => Diffusible Wuschel Inhibitor in Cell 5 [Cell 5]
   rate = Dy * (Y_2 + (-1) * Y_5)
2030. Diffusion of Y from Cell 2 to Cell 8: Diffusible Wuschel Inhibitor in Cell 2 [Cell 2] => Diffusible Wuschel Inhibitor in Cell 8 [Cell 8]
   rate = Dy * (Y_2 + (-1) * Y_8)
2031. Diffusion of Y from Cell 3 to Cell 6: Diffusible Wuschel Inhibitor in Cell 3 [Cell 3] => Diffusible Wuschel Inhibitor in Cell 6 [Cell 6]
   rate = Dy * (Y_3 + (-1) * Y_6)
2032. Diffusion of Y from Cell 3 to Cell 7: Diffusible Wuschel Inhibitor in Cell 3 [Cell 3] => Diffusible Wuschel Inhibitor in Cell 7 [Cell 7]
   rate = Dy * (Y_3 + (-1) * Y_7)
2033. Diffusion of Y from Cell 3 to Cell 8: Diffusible Wuschel Inhibitor in Cell 3 [Cell 3] => Diffusible Wuschel Inhibitor in Cell 8 [Cell 8]
   rate = Dy * (Y_3 + (-1) * Y_8)
2034. Diffusion of Y from Cell 4 to Cell 5: Diffusible Wuschel Inhibitor in Cell 4 [Cell 4] => Diffusible Wuschel Inhibitor in Cell 5 [Cell 5]
   rate = Dy * (Y_4 + (-1) * Y_5)
2035. Diffusion of Y from Cell 4 to Cell 9: Diffusible Wuschel Inhibitor in Cell 4 [Cell 4] => Diffusible Wuschel Inhibitor in Cell 9 [Cell 9]
   rate = Dy * (Y_4 + (-1) * Y_9)
2036. Diffusion of Y from Cell 4 to Cell 10: Diffusible Wuschel Inhibitor in Cell 4 [Cell 4] => Diffusible Wuschel Inhibitor in Cell 10 [Cell 10]
   rate = Dy * (Y_4 + (-1) * Y_10)
2037. Diffusion of Y from Cell 5 to Cell 8: Diffusible Wuschel Inhibitor in Cell 5 [Cell 5] => Diffusible Wuschel Inhibitor in Cell 8 [Cell 8]
   rate = Dy * (Y_5 + (-1) * Y_8)
2038. Diffusion of Y from Cell 5 to Cell 9: Diffusible Wuschel Inhibitor in Cell 5 [Cell 5] => Diffusible Wuschel Inhibitor in Cell 9 [Cell 9]
   rate = Dy * (Y_5 + (-1) * Y_9)
2039. Diffusion of Y from Cell 5 to Cell 14: Diffusible Wuschel Inhibitor in Cell 5 [Cell 5] => Diffusible Wuschel Inhibitor in Cell 14 [Cell 14]
   rate = Dy * (Y_5 + (-1) * Y_14)
2040. Diffusion of Y from Cell 6 to Cell 7: Diffusible Wuschel Inhibitor in Cell 6 [Cell 6] => Diffusible Wuschel Inhibitor in Cell 7 [Cell 7]
   rate = Dy * (Y_6 + (-1) * Y_7)
2041. Diffusion of Y from Cell 6 to Cell 11: Diffusible Wuschel Inhibitor in Cell 6 [Cell 6] => Diffusible Wuschel Inhibitor in Cell 11 [Cell 11]
   rate = Dy * (Y_6 + (-1) * Y_11)
2042. Diffusion of Y from Cell 6 to Cell 12: Diffusible Wuschel Inhibitor in Cell 6 [Cell 6] => Diffusible Wuschel Inhibitor in Cell 12 [Cell 12]
   rate = Dy * (Y_6 + (-1) * Y_12)
2043. Diffusion of Y from Cell 6 to Cell 22: Diffusible Wuschel Inhibitor in Cell 6 [Cell 6] => Diffusible Wuschel Inhibitor in Cell 22 [Cell 22]
   rate = Dy * (Y_6 + (-1) * Y_22)
2044. Diffusion of Y from Cell 7 to Cell 8: Diffusible Wuschel Inhibitor in Cell 7 [Cell 7] => Diffusible Wuschel Inhibitor in Cell 8 [Cell 8]
   rate = Dy * (Y_7 + (-1) * Y_8)
2045. Diffusion of Y from Cell 7 to Cell 11: Diffusible Wuschel Inhibitor in Cell 7 [Cell 7] => Diffusible Wuschel Inhibitor in Cell 11 [Cell 11]
   rate = Dy * (Y_7 + (-1) * Y_11)
2046. Diffusion of Y from Cell 7 to Cell 13: Diffusible Wuschel Inhibitor in Cell 7 [Cell 7] => Diffusible Wuschel Inhibitor in Cell 13 [Cell 13]
   rate = Dy * (Y_7 + (-1) * Y_13)
2047. Diffusion of Y from Cell 8 to Cell 13: Diffusible Wuschel Inhibitor in Cell 8 [Cell 8] => Diffusible Wuschel Inhibitor in Cell 13 [Cell 13]
   rate = Dy * (Y_8 + (-1) * Y_13)
2048. Diffusion of Y from Cell 8 to Cell 14: Diffusible Wuschel Inhibitor in Cell 8 [Cell 8] => Diffusible Wuschel Inhibitor in Cell 14 [Cell 14]
   rate = Dy * (Y_8 + (-1) * Y_14)
2049. Diffusion of Y from Cell 8 to Cell 17: Diffusible Wuschel Inhibitor in Cell 8 [Cell 8] => Diffusible Wuschel Inhibitor in Cell 17 [Cell 17]
   rate = Dy * (Y_8 + (-1) * Y_17)
2050. Diffusion of Y from Cell 9 to Cell 10: Diffusible Wuschel Inhibitor in Cell 9 [Cell 9] => Diffusible Wuschel Inhibitor in Cell 10 [Cell 10]
   rate = Dy * (Y_9 + (-1) * Y_10)
2051. Diffusion of Y from Cell 9 to Cell 14: Diffusible Wuschel Inhibitor in Cell 9 [Cell 9] => Diffusible Wuschel Inhibitor in Cell 14 [Cell 14]
   rate = Dy * (Y_9 + (-1) * Y_14)
2052. Diffusion of Y from Cell 9 to Cell 18: Diffusible Wuschel Inhibitor in Cell 9 [Cell 9] => Diffusible Wuschel Inhibitor in Cell 18 [Cell 18]
   rate = Dy * (Y_9 + (-1) * Y_18)
2053. Diffusion of Y from Cell 9 to Cell 27: Diffusible Wuschel Inhibitor in Cell 9 [Cell 9] => Diffusible Wuschel Inhibitor in Cell 27 [Cell 27]
   rate = Dy * (Y_9 + (-1) * Y_27)
2054. Diffusion of Y from Cell 10 to Cell 18: Diffusible Wuschel Inhibitor in Cell 10 [Cell 10] => Diffusible Wuschel Inhibitor in Cell 18 [Cell 18]
   rate = Dy * (Y_10 + (-1) * Y_18)
2055. Diffusion of Y from Cell 10 to Cell 19: Diffusible Wuschel Inhibitor in Cell 10 [Cell 10] => Diffusible Wuschel Inhibitor in Cell 19 [Cell 19]
   rate = Dy * (Y_10 + (-1) * Y_19)
2056. Diffusion of Y from Cell 10 to Cell 28: Diffusible Wuschel Inhibitor in Cell 10 [Cell 10] => Diffusible Wuschel Inhibitor in Cell 28 [Cell 28]
   rate = Dy * (Y_10 + (-1) * Y_28)
2057. Diffusion of Y from Cell 11 to Cell 13: Diffusible Wuschel Inhibitor in Cell 11 [Cell 11] => Diffusible Wuschel Inhibitor in Cell 13 [Cell 13]
   rate = Dy * (Y_11 + (-1) * Y_13)
2058. Diffusion of Y from Cell 11 to Cell 22: Diffusible Wuschel Inhibitor in Cell 11 [Cell 11] => Diffusible Wuschel Inhibitor in Cell 22 [Cell 22]
   rate = Dy * (Y_11 + (-1) * Y_22)
2059. Diffusion of Y from Cell 11 to Cell 24: Diffusible Wuschel Inhibitor in Cell 11 [Cell 11] => Diffusible Wuschel Inhibitor in Cell 24 [Cell 24]
   rate = Dy * (Y_11 + (-1) * Y_24)
2060. Diffusion of Y from Cell 11 to Cell 25: Diffusible Wuschel Inhibitor in Cell 11 [Cell 11] => Diffusible Wuschel Inhibitor in Cell 25 [Cell 25]
   rate = Dy * (Y_11 + (-1) * Y_25)
2061. Diffusion of Y from Cell 11 to Cell 26: Diffusible Wuschel Inhibitor in Cell 11 [Cell 11] => Diffusible Wuschel Inhibitor in Cell 26 [Cell 26]
   rate = Dy * (Y_11 + (-1) * Y_26)
2062. Diffusion of Y from Cell 12 to Cell 16: Diffusible Wuschel Inhibitor in Cell 12 [Cell 12] => Diffusible Wuschel Inhibitor in Cell 16 [Cell 16]
   rate = Dy * (Y_12 + (-1) * Y_16)
2063. Diffusion of Y from Cell 12 to Cell 22: Diffusible Wuschel Inhibitor in Cell 12 [Cell 12] => Diffusible Wuschel Inhibitor in Cell 22 [Cell 22]
   rate = Dy * (Y_12 + (-1) * Y_22)
2064. Diffusion of Y from Cell 12 to Cell 30: Diffusible Wuschel Inhibitor in Cell 12 [Cell 12] => Diffusible Wuschel Inhibitor in Cell 30 [Cell 30]
   rate = Dy * (Y_12 + (-1) * Y_30)
2065. Diffusion of Y from Cell 13 to Cell 17: Diffusible Wuschel Inhibitor in Cell 13 [Cell 13] => Diffusible Wuschel Inhibitor in Cell 17 [Cell 17]
   rate = Dy * (Y_13 + (-1) * Y_17)
2066. Diffusion of Y from Cell 13 to Cell 26: Diffusible Wuschel Inhibitor in Cell 13 [Cell 13] => Diffusible Wuschel Inhibitor in Cell 26 [Cell 26]
   rate = Dy * (Y_13 + (-1) * Y_26)
2067. Diffusion of Y from Cell 13 to Cell 39: Diffusible Wuschel Inhibitor in Cell 13 [Cell 13] => Diffusible Wuschel Inhibitor in Cell 39 [Cell 39]
   rate = Dy * (Y_13 + (-1) * Y_39)
2068. Diffusion of Y from Cell 14 to Cell 17: Diffusible Wuschel Inhibitor in Cell 14 [Cell 14] => Diffusible Wuschel Inhibitor in Cell 17 [Cell 17]
   rate = Dy * (Y_14 + (-1) * Y_17)
2069. Diffusion of Y from Cell 14 to Cell 23: Diffusible Wuschel Inhibitor in Cell 14 [Cell 14] => Diffusible Wuschel Inhibitor in Cell 23 [Cell 23]
   rate = Dy * (Y_14 + (-1) * Y_23)
2070. Diffusion of Y from Cell 14 to Cell 27: Diffusible Wuschel Inhibitor in Cell 14 [Cell 14] => Diffusible Wuschel Inhibitor in Cell 27 [Cell 27]
   rate = Dy * (Y_14 + (-1) * Y_27)
2071. Diffusion of Y from Cell 14 to Cell 33: Diffusible Wuschel Inhibitor in Cell 14 [Cell 14] => Diffusible Wuschel Inhibitor in Cell 33 [Cell 33]
   rate = Dy * (Y_14 + (-1) * Y_33)
2072. Diffusion of Y from Cell 15 to Cell 20: Diffusible Wuschel Inhibitor in Cell 15 [Cell 15] => Diffusible Wuschel Inhibitor in Cell 20 [Cell 20]
   rate = Dy * (Y_15 + (-1) * Y_20)
2073. Diffusion of Y from Cell 15 to Cell 21: Diffusible Wuschel Inhibitor in Cell 15 [Cell 15] => Diffusible Wuschel Inhibitor in Cell 21 [Cell 21]
   rate = Dy * (Y_15 + (-1) * Y_21)
2074. Diffusion of Y from Cell 15 to Cell 29: Diffusible Wuschel Inhibitor in Cell 15 [Cell 15] => Diffusible Wuschel Inhibitor in Cell 29 [Cell 29]
   rate = Dy * (Y_15 + (-1) * Y_29)
2075. Diffusion of Y from Cell 15 to Cell 34: Diffusible Wuschel Inhibitor in Cell 15 [Cell 15] => Diffusible Wuschel Inhibitor in Cell 34 [Cell 34]
   rate = Dy * (Y_15 + (-1) * Y_34)
2076. Diffusion of Y from Cell 15 to Cell 35: Diffusible Wuschel Inhibitor in Cell 15 [Cell 15] => Diffusible Wuschel Inhibitor in Cell 35 [Cell 35]
   rate = Dy * (Y_15 + (-1) * Y_35)
2077. Diffusion of Y from Cell 16 to Cell 30: Diffusible Wuschel Inhibitor in Cell 16 [Cell 16] => Diffusible Wuschel Inhibitor in Cell 30 [Cell 30]
   rate = Dy * (Y_16 + (-1) * Y_30)
2078. Diffusion of Y from Cell 17 to Cell 23: Diffusible Wuschel Inhibitor in Cell 17 [Cell 17] => Diffusible Wuschel Inhibitor in Cell 23 [Cell 23]
   rate = Dy * (Y_17 + (-1) * Y_23)
2079. Diffusion of Y from Cell 17 to Cell 39: Diffusible Wuschel Inhibitor in Cell 17 [Cell 17] => Diffusible Wuschel Inhibitor in Cell 39 [Cell 39]
   rate = Dy * (Y_17 + (-1) * Y_39)
2080. Diffusion of Y from Cell 17 to Cell 53: Diffusible Wuschel Inhibitor in Cell 17 [Cell 17] => Diffusible Wuschel Inhibitor in Cell 53 [Cell 53]
   rate = Dy * (Y_17 + (-1) * Y_53)
2081. Diffusion of Y from Cell 17 to Cell 54: Diffusible Wuschel Inhibitor in Cell 17 [Cell 17] => Diffusible Wuschel Inhibitor in Cell 54 [Cell 54]
   rate = Dy * (Y_17 + (-1) * Y_54)
2082. Diffusion of Y from Cell 18 to Cell 27: Diffusible Wuschel Inhibitor in Cell 18 [Cell 18] => Diffusible Wuschel Inhibitor in Cell 27 [Cell 27]
   rate = Dy * (Y_18 + (-1) * Y_27)
2083. Diffusion of Y from Cell 18 to Cell 28: Diffusible Wuschel Inhibitor in Cell 18 [Cell 18] => Diffusible Wuschel Inhibitor in Cell 28 [Cell 28]
   rate = Dy * (Y_18 + (-1) * Y_28)
2084. Diffusion of Y from Cell 18 to Cell 31: Diffusible Wuschel Inhibitor in Cell 18 [Cell 18] => Diffusible Wuschel Inhibitor in Cell 31 [Cell 31]
   rate = Dy * (Y_18 + (-1) * Y_31)
2085. Diffusion of Y from Cell 19 to Cell 20: Diffusible Wuschel Inhibitor in Cell 19 [Cell 19] => Diffusible Wuschel Inhibitor in Cell 20 [Cell 20]
   rate = Dy * (Y_19 + (-1) * Y_20)
2086. Diffusion of Y from Cell 19 to Cell 28: Diffusible Wuschel Inhibitor in Cell 19 [Cell 19] => Diffusible Wuschel Inhibitor in Cell 28 [Cell 28]
   rate = Dy * (Y_19 + (-1) * Y_28)
2087. Diffusion of Y from Cell 19 to Cell 32: Diffusible Wuschel Inhibitor in Cell 19 [Cell 19] => Diffusible Wuschel Inhibitor in Cell 32 [Cell 32]
   rate = Dy * (Y_19 + (-1) * Y_32)
2088. Diffusion of Y from Cell 19 to Cell 38: Diffusible Wuschel Inhibitor in Cell 19 [Cell 19] => Diffusible Wuschel Inhibitor in Cell 38 [Cell 38]
   rate = Dy * (Y_19 + (-1) * Y_38)
2089. Diffusion of Y from Cell 19 to Cell 40: Diffusible Wuschel Inhibitor in Cell 19 [Cell 19] => Diffusible Wuschel Inhibitor in Cell 40 [Cell 40]
   rate = Dy * (Y_19 + (-1) * Y_40)
2090. Diffusion of Y from Cell 20 to Cell 34: Diffusible Wuschel Inhibitor in Cell 20 [Cell 20] => Diffusible Wuschel Inhibitor in Cell 34 [Cell 34]
   rate = Dy * (Y_20 + (-1) * Y_34)
2091. Diffusion of Y from Cell 20 to Cell 40: Diffusible Wuschel Inhibitor in Cell 20 [Cell 20] => Diffusible Wuschel Inhibitor in Cell 40 [Cell 40]
   rate = Dy * (Y_20 + (-1) * Y_40)
2092. Diffusion of Y from Cell 21 to Cell 29: Diffusible Wuschel Inhibitor in Cell 21 [Cell 21] => Diffusible Wuschel Inhibitor in Cell 29 [Cell 29]
   rate = Dy * (Y_21 + (-1) * Y_29)
2093. Diffusion of Y from Cell 21 to Cell 36: Diffusible Wuschel Inhibitor in Cell 21 [Cell 21] => Diffusible Wuschel Inhibitor in Cell 36 [Cell 36]
   rate = Dy * (Y_21 + (-1) * Y_36)
2094. Diffusion of Y from Cell 21 to Cell 47: Diffusible Wuschel Inhibitor in Cell 21 [Cell 21] => Diffusible Wuschel Inhibitor in Cell 47 [Cell 47]
   rate = Dy * (Y_21 + (-1) * Y_47)
2095. Diffusion of Y from Cell 22 to Cell 24: Diffusible Wuschel Inhibitor in Cell 22 [Cell 22] => Diffusible Wuschel Inhibitor in Cell 24 [Cell 24]
   rate = Dy * (Y_22 + (-1) * Y_24)
2096. Diffusion of Y from Cell 22 to Cell 37: Diffusible Wuschel Inhibitor in Cell 22 [Cell 22] => Diffusible Wuschel Inhibitor in Cell 37 [Cell 37]
   rate = Dy * (Y_22 + (-1) * Y_37)
2097. Diffusion of Y from Cell 22 to Cell 43: Diffusible Wuschel Inhibitor in Cell 22 [Cell 22] => Diffusible Wuschel Inhibitor in Cell 43 [Cell 43]
   rate = Dy * (Y_22 + (-1) * Y_43)
2098. Diffusion of Y from Cell 23 to Cell 33: Diffusible Wuschel Inhibitor in Cell 23 [Cell 23] => Diffusible Wuschel Inhibitor in Cell 33 [Cell 33]
   rate = Dy * (Y_23 + (-1) * Y_33)
2099. Diffusion of Y from Cell 23 to Cell 45: Diffusible Wuschel Inhibitor in Cell 23 [Cell 23] => Diffusible Wuschel Inhibitor in Cell 45 [Cell 45]
   rate = Dy * (Y_23 + (-1) * Y_45)
2100. Diffusion of Y from Cell 23 to Cell 54: Diffusible Wuschel Inhibitor in Cell 23 [Cell 23] => Diffusible Wuschel Inhibitor in Cell 54 [Cell 54]
   rate = Dy * (Y_23 + (-1) * Y_54)
2101. Diffusion of Y from Cell 24 to Cell 25: Diffusible Wuschel Inhibitor in Cell 24 [Cell 24] => Diffusible Wuschel Inhibitor in Cell 25 [Cell 25]
   rate = Dy * (Y_24 + (-1) * Y_25)
2102. Diffusion of Y from Cell 24 to Cell 37: Diffusible Wuschel Inhibitor in Cell 24 [Cell 24] => Diffusible Wuschel Inhibitor in Cell 37 [Cell 37]
   rate = Dy * (Y_24 + (-1) * Y_37)
2103. Diffusion of Y from Cell 25 to Cell 26: Diffusible Wuschel Inhibitor in Cell 25 [Cell 25] => Diffusible Wuschel Inhibitor in Cell 26 [Cell 26]
   rate = Dy * (Y_25 + (-1) * Y_26)
2104. Diffusion of Y from Cell 25 to Cell 37: Diffusible Wuschel Inhibitor in Cell 25 [Cell 25] => Diffusible Wuschel Inhibitor in Cell 37 [Cell 37]
   rate = Dy * (Y_25 + (-1) * Y_37)
2105. Diffusion of Y from Cell 25 to Cell 39: Diffusible Wuschel Inhibitor in Cell 25 [Cell 25] => Diffusible Wuschel Inhibitor in Cell 39 [Cell 39]
   rate = Dy * (Y_25 + (-1) * Y_39)
2106. Diffusion of Y from Cell 26 to Cell 39: Diffusible Wuschel Inhibitor in Cell 26 [Cell 26] => Diffusible Wuschel Inhibitor in Cell 39 [Cell 39]
   rate = Dy * (Y_26 + (-1) * Y_39)
2107. Diffusion of Y from Cell 27 to Cell 31: Diffusible Wuschel Inhibitor in Cell 27 [Cell 27] => Diffusible Wuschel Inhibitor in Cell 31 [Cell 31]
   rate = Dy * (Y_27 + (-1) * Y_31)
2108. Diffusion of Y from Cell 27 to Cell 33: Diffusible Wuschel Inhibitor in Cell 27 [Cell 27] => Diffusible Wuschel Inhibitor in Cell 33 [Cell 33]
   rate = Dy * (Y_27 + (-1) * Y_33)
2109. Diffusion of Y from Cell 28 to Cell 31: Diffusible Wuschel Inhibitor in Cell 28 [Cell 28] => Diffusible Wuschel Inhibitor in Cell 31 [Cell 31]
   rate = Dy * (Y_28 + (-1) * Y_31)
2110. Diffusion of Y from Cell 28 to Cell 32: Diffusible Wuschel Inhibitor in Cell 28 [Cell 28] => Diffusible Wuschel Inhibitor in Cell 32 [Cell 32]
   rate = Dy * (Y_28 + (-1) * Y_32)
2111. Diffusion of Y from Cell 28 to Cell 44: Diffusible Wuschel Inhibitor in Cell 28 [Cell 28] => Diffusible Wuschel Inhibitor in Cell 44 [Cell 44]
   rate = Dy * (Y_28 + (-1) * Y_44)
2112. Diffusion of Y from Cell 29 to Cell 35: Diffusible Wuschel Inhibitor in Cell 29 [Cell 29] => Diffusible Wuschel Inhibitor in Cell 35 [Cell 35]
   rate = Dy * (Y_29 + (-1) * Y_35)
2113. Diffusion of Y from Cell 29 to Cell 47: Diffusible Wuschel Inhibitor in Cell 29 [Cell 29] => Diffusible Wuschel Inhibitor in Cell 47 [Cell 47]
   rate = Dy * (Y_29 + (-1) * Y_47)
2114. Diffusion of Y from Cell 29 to Cell 49: Diffusible Wuschel Inhibitor in Cell 29 [Cell 29] => Diffusible Wuschel Inhibitor in Cell 49 [Cell 49]
   rate = Dy * (Y_29 + (-1) * Y_49)
2115. Diffusion of Y from Cell 29 to Cell 57: Diffusible Wuschel Inhibitor in Cell 29 [Cell 29] => Diffusible Wuschel Inhibitor in Cell 57 [Cell 57]
   rate = Dy * (Y_29 + (-1) * Y_57)
2116. Diffusion of Y from Cell 30 to Cell 43: Diffusible Wuschel Inhibitor in Cell 30 [Cell 30] => Diffusible Wuschel Inhibitor in Cell 43 [Cell 43]
   rate = Dy * (Y_30 + (-1) * Y_43)
2117. Diffusion of Y from Cell 30 to Cell 50: Diffusible Wuschel Inhibitor in Cell 30 [Cell 30] => Diffusible Wuschel Inhibitor in Cell 50 [Cell 50]
   rate = Dy * (Y_30 + (-1) * Y_50)
2118. Diffusion of Y from Cell 31 to Cell 33: Diffusible Wuschel Inhibitor in Cell 31 [Cell 31] => Diffusible Wuschel Inhibitor in Cell 33 [Cell 33]
   rate = Dy * (Y_31 + (-1) * Y_33)
2119. Diffusion of Y from Cell 31 to Cell 44: Diffusible Wuschel Inhibitor in Cell 31 [Cell 31] => Diffusible Wuschel Inhibitor in Cell 44 [Cell 44]
   rate = Dy * (Y_31 + (-1) * Y_44)
2120. Diffusion of Y from Cell 31 to Cell 46: Diffusible Wuschel Inhibitor in Cell 31 [Cell 31] => Diffusible Wuschel Inhibitor in Cell 46 [Cell 46]
   rate = Dy * (Y_31 + (-1) * Y_46)
2121. Diffusion of Y from Cell 32 to Cell 38: Diffusible Wuschel Inhibitor in Cell 32 [Cell 32] => Diffusible Wuschel Inhibitor in Cell 38 [Cell 38]
   rate = Dy * (Y_32 + (-1) * Y_38)
2122. Diffusion of Y from Cell 32 to Cell 44: Diffusible Wuschel Inhibitor in Cell 32 [Cell 32] => Diffusible Wuschel Inhibitor in Cell 44 [Cell 44]
   rate = Dy * (Y_32 + (-1) * Y_44)
2123. Diffusion of Y from Cell 33 to Cell 45: Diffusible Wuschel Inhibitor in Cell 33 [Cell 33] => Diffusible Wuschel Inhibitor in Cell 45 [Cell 45]
   rate = Dy * (Y_33 + (-1) * Y_45)
2124. Diffusion of Y from Cell 33 to Cell 46: Diffusible Wuschel Inhibitor in Cell 33 [Cell 33] => Diffusible Wuschel Inhibitor in Cell 46 [Cell 46]
   rate = Dy * (Y_33 + (-1) * Y_46)
2125. Diffusion of Y from Cell 34 to Cell 35: Diffusible Wuschel Inhibitor in Cell 34 [Cell 34] => Diffusible Wuschel Inhibitor in Cell 35 [Cell 35]
   rate = Dy * (Y_34 + (-1) * Y_35)
2126. Diffusion of Y from Cell 34 to Cell 40: Diffusible Wuschel Inhibitor in Cell 34 [Cell 34] => Diffusible Wuschel Inhibitor in Cell 40 [Cell 40]
   rate = Dy * (Y_34 + (-1) * Y_40)
2127. Diffusion of Y from Cell 34 to Cell 41: Diffusible Wuschel Inhibitor in Cell 34 [Cell 34] => Diffusible Wuschel Inhibitor in Cell 41 [Cell 41]
   rate = Dy * (Y_34 + (-1) * Y_41)
2128. Diffusion of Y from Cell 34 to Cell 51: Diffusible Wuschel Inhibitor in Cell 34 [Cell 34] => Diffusible Wuschel Inhibitor in Cell 51 [Cell 51]
   rate = Dy * (Y_34 + (-1) * Y_51)
2129. Diffusion of Y from Cell 34 to Cell 52: Diffusible Wuschel Inhibitor in Cell 34 [Cell 34] => Diffusible Wuschel Inhibitor in Cell 52 [Cell 52]
   rate = Dy * (Y_34 + (-1) * Y_52)
2130. Diffusion of Y from Cell 35 to Cell 41: Diffusible Wuschel Inhibitor in Cell 35 [Cell 35] => Diffusible Wuschel Inhibitor in Cell 41 [Cell 41]
   rate = Dy * (Y_35 + (-1) * Y_41)
2131. Diffusion of Y from Cell 35 to Cell 57: Diffusible Wuschel Inhibitor in Cell 35 [Cell 35] => Diffusible Wuschel Inhibitor in Cell 57 [Cell 57]
   rate = Dy * (Y_35 + (-1) * Y_57)
2132. Diffusion of Y from Cell 35 to Cell 60: Diffusible Wuschel Inhibitor in Cell 35 [Cell 35] => Diffusible Wuschel Inhibitor in Cell 60 [Cell 60]
   rate = Dy * (Y_35 + (-1) * Y_60)
2133. Diffusion of Y from Cell 36 to Cell 42: Diffusible Wuschel Inhibitor in Cell 36 [Cell 36] => Diffusible Wuschel Inhibitor in Cell 42 [Cell 42]
   rate = Dy * (Y_36 + (-1) * Y_42)
2134. Diffusion of Y from Cell 36 to Cell 47: Diffusible Wuschel Inhibitor in Cell 36 [Cell 36] => Diffusible Wuschel Inhibitor in Cell 47 [Cell 47]
   rate = Dy * (Y_36 + (-1) * Y_47)
2135. Diffusion of Y from Cell 36 to Cell 48: Diffusible Wuschel Inhibitor in Cell 36 [Cell 36] => Diffusible Wuschel Inhibitor in Cell 48 [Cell 48]
   rate = Dy * (Y_36 + (-1) * Y_48)
2136. Diffusion of Y from Cell 37 to Cell 39: Diffusible Wuschel Inhibitor in Cell 37 [Cell 37] => Diffusible Wuschel Inhibitor in Cell 39 [Cell 39]
   rate = Dy * (Y_37 + (-1) * Y_39)
2137. Diffusion of Y from Cell 37 to Cell 43: Diffusible Wuschel Inhibitor in Cell 37 [Cell 37] => Diffusible Wuschel Inhibitor in Cell 43 [Cell 43]
   rate = Dy * (Y_37 + (-1) * Y_43)
2138. Diffusion of Y from Cell 37 to Cell 59: Diffusible Wuschel Inhibitor in Cell 37 [Cell 37] => Diffusible Wuschel Inhibitor in Cell 59 [Cell 59]
   rate = Dy * (Y_37 + (-1) * Y_59)
2139. Diffusion of Y from Cell 38 to Cell 40: Diffusible Wuschel Inhibitor in Cell 38 [Cell 38] => Diffusible Wuschel Inhibitor in Cell 40 [Cell 40]
   rate = Dy * (Y_38 + (-1) * Y_40)
2140. Diffusion of Y from Cell 38 to Cell 44: Diffusible Wuschel Inhibitor in Cell 38 [Cell 38] => Diffusible Wuschel Inhibitor in Cell 44 [Cell 44]
   rate = Dy * (Y_38 + (-1) * Y_44)
2141. Diffusion of Y from Cell 38 to Cell 56: Diffusible Wuschel Inhibitor in Cell 38 [Cell 38] => Diffusible Wuschel Inhibitor in Cell 56 [Cell 56]
   rate = Dy * (Y_38 + (-1) * Y_56)
2142. Diffusion of Y from Cell 38 to Cell 67: Diffusible Wuschel Inhibitor in Cell 38 [Cell 38] => Diffusible Wuschel Inhibitor in Cell 67 [Cell 67]
   rate = Dy * (Y_38 + (-1) * Y_67)
2143. Diffusion of Y from Cell 39 to Cell 53: Diffusible Wuschel Inhibitor in Cell 39 [Cell 39] => Diffusible Wuschel Inhibitor in Cell 53 [Cell 53]
   rate = Dy * (Y_39 + (-1) * Y_53)
2144. Diffusion of Y from Cell 39 to Cell 59: Diffusible Wuschel Inhibitor in Cell 39 [Cell 39] => Diffusible Wuschel Inhibitor in Cell 59 [Cell 59]
   rate = Dy * (Y_39 + (-1) * Y_59)
2145. Diffusion of Y from Cell 39 to Cell 65: Diffusible Wuschel Inhibitor in Cell 39 [Cell 39] => Diffusible Wuschel Inhibitor in Cell 65 [Cell 65]
   rate = Dy * (Y_39 + (-1) * Y_65)
2146. Diffusion of Y from Cell 40 to Cell 51: Diffusible Wuschel Inhibitor in Cell 40 [Cell 40] => Diffusible Wuschel Inhibitor in Cell 51 [Cell 51]
   rate = Dy * (Y_40 + (-1) * Y_51)
2147. Diffusion of Y from Cell 40 to Cell 56: Diffusible Wuschel Inhibitor in Cell 40 [Cell 40] => Diffusible Wuschel Inhibitor in Cell 56 [Cell 56]
   rate = Dy * (Y_40 + (-1) * Y_56)
2148. Diffusion of Y from Cell 41 to Cell 52: Diffusible Wuschel Inhibitor in Cell 41 [Cell 41] => Diffusible Wuschel Inhibitor in Cell 52 [Cell 52]
   rate = Dy * (Y_41 + (-1) * Y_52)
2149. Diffusion of Y from Cell 41 to Cell 60: Diffusible Wuschel Inhibitor in Cell 41 [Cell 41] => Diffusible Wuschel Inhibitor in Cell 60 [Cell 60]
   rate = Dy * (Y_41 + (-1) * Y_60)
2150. Diffusion of Y from Cell 42 to Cell 48: Diffusible Wuschel Inhibitor in Cell 42 [Cell 42] => Diffusible Wuschel Inhibitor in Cell 48 [Cell 48]
   rate = Dy * (Y_42 + (-1) * Y_48)
2151. Diffusion of Y from Cell 42 to Cell 58: Diffusible Wuschel Inhibitor in Cell 42 [Cell 42] => Diffusible Wuschel Inhibitor in Cell 58 [Cell 58]
   rate = Dy * (Y_42 + (-1) * Y_58)
2152. Diffusion of Y from Cell 43 to Cell 50: Diffusible Wuschel Inhibitor in Cell 43 [Cell 43] => Diffusible Wuschel Inhibitor in Cell 50 [Cell 50]
   rate = Dy * (Y_43 + (-1) * Y_50)
2153. Diffusion of Y from Cell 43 to Cell 59: Diffusible Wuschel Inhibitor in Cell 43 [Cell 43] => Diffusible Wuschel Inhibitor in Cell 59 [Cell 59]
   rate = Dy * (Y_43 + (-1) * Y_59)
2154. Diffusion of Y from Cell 43 to Cell 61: Diffusible Wuschel Inhibitor in Cell 43 [Cell 43] => Diffusible Wuschel Inhibitor in Cell 61 [Cell 61]
   rate = Dy * (Y_43 + (-1) * Y_61)
2155. Diffusion of Y from Cell 43 to Cell 64: Diffusible Wuschel Inhibitor in Cell 43 [Cell 43] => Diffusible Wuschel Inhibitor in Cell 64 [Cell 64]
   rate = Dy * (Y_43 + (-1) * Y_64)
2156. Diffusion of Y from Cell 44 to Cell 46: Diffusible Wuschel Inhibitor in Cell 44 [Cell 44] => Diffusible Wuschel Inhibitor in Cell 46 [Cell 46]
   rate = Dy * (Y_44 + (-1) * Y_46)
2157. Diffusion of Y from Cell 44 to Cell 55: Diffusible Wuschel Inhibitor in Cell 44 [Cell 44] => Diffusible Wuschel Inhibitor in Cell 55 [Cell 55]
   rate = Dy * (Y_44 + (-1) * Y_55)
2158. Diffusion of Y from Cell 44 to Cell 66: Diffusible Wuschel Inhibitor in Cell 44 [Cell 44] => Diffusible Wuschel Inhibitor in Cell 66 [Cell 66]
   rate = Dy * (Y_44 + (-1) * Y_66)
2159. Diffusion of Y from Cell 44 to Cell 67: Diffusible Wuschel Inhibitor in Cell 44 [Cell 44] => Diffusible Wuschel Inhibitor in Cell 67 [Cell 67]
   rate = Dy * (Y_44 + (-1) * Y_67)
2160. Diffusion of Y from Cell 45 to Cell 46: Diffusible Wuschel Inhibitor in Cell 45 [Cell 45] => Diffusible Wuschel Inhibitor in Cell 46 [Cell 46]
   rate = Dy * (Y_45 + (-1) * Y_46)
2161. Diffusion of Y from Cell 45 to Cell 54: Diffusible Wuschel Inhibitor in Cell 45 [Cell 45] => Diffusible Wuschel Inhibitor in Cell 54 [Cell 54]
   rate = Dy * (Y_45 + (-1) * Y_54)
2162. Diffusion of Y from Cell 45 to Cell 75: Diffusible Wuschel Inhibitor in Cell 45 [Cell 45] => Diffusible Wuschel Inhibitor in Cell 75 [Cell 75]
   rate = Dy * (Y_45 + (-1) * Y_75)
2163. Diffusion of Y from Cell 46 to Cell 55: Diffusible Wuschel Inhibitor in Cell 46 [Cell 46] => Diffusible Wuschel Inhibitor in Cell 55 [Cell 55]
   rate = Dy * (Y_46 + (-1) * Y_55)
2164. Diffusion of Y from Cell 46 to Cell 68: Diffusible Wuschel Inhibitor in Cell 46 [Cell 46] => Diffusible Wuschel Inhibitor in Cell 68 [Cell 68]
   rate = Dy * (Y_46 + (-1) * Y_68)
2165. Diffusion of Y from Cell 46 to Cell 69: Diffusible Wuschel Inhibitor in Cell 46 [Cell 46] => Diffusible Wuschel Inhibitor in Cell 69 [Cell 69]
   rate = Dy * (Y_46 + (-1) * Y_69)
2166. Diffusion of Y from Cell 47 to Cell 48: Diffusible Wuschel Inhibitor in Cell 47 [Cell 47] => Diffusible Wuschel Inhibitor in Cell 48 [Cell 48]
   rate = Dy * (Y_47 + (-1) * Y_48)
2167. Diffusion of Y from Cell 47 to Cell 49: Diffusible Wuschel Inhibitor in Cell 47 [Cell 47] => Diffusible Wuschel Inhibitor in Cell 49 [Cell 49]
   rate = Dy * (Y_47 + (-1) * Y_49)
2168. Diffusion of Y from Cell 47 to Cell 63: Diffusible Wuschel Inhibitor in Cell 47 [Cell 47] => Diffusible Wuschel Inhibitor in Cell 63 [Cell 63]
   rate = Dy * (Y_47 + (-1) * Y_63)
2169. Diffusion of Y from Cell 48 to Cell 58: Diffusible Wuschel Inhibitor in Cell 48 [Cell 48] => Diffusible Wuschel Inhibitor in Cell 58 [Cell 58]
   rate = Dy * (Y_48 + (-1) * Y_58)
2170. Diffusion of Y from Cell 48 to Cell 63: Diffusible Wuschel Inhibitor in Cell 48 [Cell 48] => Diffusible Wuschel Inhibitor in Cell 63 [Cell 63]
   rate = Dy * (Y_48 + (-1) * Y_63)